Reaction: H2O + 5-Methyl-dCTP <-> Diphosphate + 5-Methyl-dCMP (SABIO-RK)

Escherichia coli: (d)CTP diphosphatase (EC 3.6.1.65).
  H2O + 5-Methyl-dCTP => 5-Methyl-dCMP + Diphosphate; rate law Michaelis-Menten; recombinant; pH 9, 37 °C; concentration(unknown compound) 3.333e-07 to 1.667e-06 katal l^-1, Km(5-Methyl-dCTP) 0.000172 ± 3.4e-05 M, kcat/Km(5-Methyl-dCTP) 0.00301 ± 0.00044 M^-1 s^-1, concentration(Mg2+) 0.005 M, Vmax 0.003433 ± 0.0001 katal g^-1, concentration(5-Methyl-dCTP) 0.0001 to 0.004 M, kcat 51.7 ± 1.5 s^-1